Steroid synthesis pathways
Androgen synthesis inhibitors in the treatment of castration-resistant prostate cancer. Mark N Stein, et al. Asian J Androl. 2014 May-Jun;16(3):387-400. PMC4023364, F1

Steroid synthesis pathways. Mineralocorticoid, glucocorticoid, dehydroepiandrosterone, and androstenediol synthesis take place in the adrenal gland. Testosterone is converted to dihydrotestosterone (DHT) in peripheral tissue. Abiraterone inhibits both the 17α-hydroxylase and 17,20-lyase activity of the cytochrome p450 enzyme CYP17. Orteronel and galeterone have increased specificity for 17,20-lyase relative to 17α–hydroxylase. VT-464 has 10-fold in vitro specificity for the 17,20-lyase reaction over 17α-hydroxylase. Androgens in the 5α-androstanedione pathway for production of DHT are noted with*. 3βHSD: 3β-hydroxysteroid dehydrogenase; SRD5A: steroid 5 alpha reductase; DHT: dihydrotestosterone; DHEA: dehydroepiandrosterone.
